Roles of miRNAs in DNA damage response
Non-coding RNAs in DNA damage response. Yunhua Liu, et al. Am J Cancer Res. 2012;2(6):658-675. PMC3512188, F3

The roles of miRNAs in DNA damage response. A. Direct regulation. Nearly all primary components of the DDR signaling pathway are subjected to miRNAs-mediated gene silencing during DNA damage, including sensors or mediators of damage, signal transducers and effectors. B. Indirect regulation. miRNAs exert their functions by fine-tuning the expression of critical components of the DNA damage response indirectly, such as p53, which was subjected to indirect regulation by miRNAs via down-regulation of upstream regulators of p53.

Possible Homo sapiens genes, matched automatically to the figure's text: TP53, H2AX, MIR421, ATM, SIRT1, CDC42, PPM1D, MDM2
